Organism: Bos taurus
Type: enzyme
General function: Energy production and conversion

Associated metabolites
Hydrogen

Protein: ATP synthase subunit a (gene ATP6, UniProt B1NZU4, BMDBP00759)